Reaction: 1,2-Diacyl-sn-glycerol(16:1(9Z)/16:0) + Phosphatidylcholine(16:1(9Z)/20:5(5Z,8Z,11Z,14Z,17Z)) = 1-16:1(9Z)-2-lysophosphatidylcholine + Triacylglycerol (16:1(9Z)/16:0/20:5(5Z,8Z,11Z,14Z,17Z))
Not balanced or not checked.
Compounds:
- 1,2-Diacyl-sn-glycerol(16:1(9Z)/16:0) (MNXM1091520; biggM:12dgr1619Z160)
- Phosphatidylcholine(16:1(9Z)/20:5(5Z,8Z,11Z,14Z,17Z)) (MNXM1093744; biggM:pc1619Z205n3)
- 1-16:1(9Z)-2-lysophosphatidylcholine (MNXM1091650; biggM:1agpc161)
- Triacylglycerol (16:1(9Z)/16:0/20:5(5Z,8Z,11Z,14Z,17Z)) (MNXM1094193; biggM:tag1619Z160205n3)

The same reaction in each source database:
- BiGG: 1-16:1(9Z)-2-lysophosphatidylcholine + Triacylglycerol (16:1(9Z)/16:0/20:5(5Z,8Z,11Z,14Z,17Z)) = 1,2-Diacyl-sn-glycerol(16:1(9Z)/16:0) + Phosphatidylcholine(16:1(9Z)/20:5(5Z,8Z,11Z,14Z,17Z))

Names: Phospholipid: diacylglycerol acyltransferase (16:1(9Z)/16:0/20:5(5Z,8Z,11Z,14Z,17Z))

Source identifiers: BiGG PLDAGAT_HDE_PALM_EPA_PC_3_c
MetaNetX MNXR161470
